Automatic matches of the figure's words to Homo sapiens gene names (unchecked): PRKAG1, PRKAB2, PRKAA2, PRKAG3, CAMKK2, PRKAA1, PRKAB1, PRKAG2

Caption: A schematic illustration of the signaling cascades underlying resveratrol-induced AMPAR up-regulation. Resveratrol increases intracellular calcium level that leads to an activation of CaMMKβ and consequently the AMPK pathway. AMPK activates its downstream PI3K/Akt signaling cascades and eIF4E/G complex, leading to an enhanced translation of AMPAR subunits.
Paper: Resveratrol Up-regulates AMPA Receptor Expression via AMP-activated protein kinase – mediated Protein Translation. Guan Wang, et al. Neuropharmacology. ;95:144-153. PMC4466044, Figure 7
Pathway figure: A schematic illustration of the signaling cascades underlying resveratrol-induced AMPAR up-regulation
